CUBN: pathway-derived functional interactions
Reactome functional interaction network. Organism: Homo sapiens.

CUBN acts on [catalysis, same complex, shared input] CBLIF.
CUBN is acted on by [catalysis] LDLRAP1, LGMN, LRP2.
CUBN is functionally linked, without direction, to [same complex, shared input] APOA1, GC.
CUBN is functionally linked, without direction, to [same complex] AMN.